# IPPK, inositol 1,3,4,5,6-pentakisphosphate 2-kinase (Macaca mulatta)

Lipid-related gene in the LIPID MAPS Proteome Database (LMP014271). Gene ID 705937.

Alternate names: inositol 1,3,4,5,6-pentakisphosphate 2-kinase;
Map Location: chromosome:15